Causal activity model. Organism: Mus musculus.

1. activity of Dscam [mutant phenotype: PMID 34848499]
   occurs in: cerebellar cortex [PMID 34848499]
   is causally upstream of or within synaptic transmission, glutamatergic [mutant phenotype: PMID 34848499]

2. activity of Dscam [direct assay: PMID 34848499]
   is causally upstream of or within regulation of protein binding [direct assay: PMID 34848499]

3. activity of Dscam [mutant phenotype: PMID 34848499]
   is causally upstream of or within dendritic spine development [mutant phenotype: PMID 34848499]

4. activity of Dscam [mutant phenotype: PMID 34848499]
   is causally upstream of or within social behavior [mutant phenotype: PMID 34848499]

5. protein binding, enabled by Dscam [physical interaction: PMID 34848499]

6. protein binding, enabled by Nlgn1 [physical interaction: PMID 34848499]
Other statements:
- Dscam
- dendritic spine development
- molecular_function

Gene products: Dscam, Nlgn1

Model: Dscam, Nlgn1 mouse PMID:34848499